Ortholog: Bacillus phage DNA polymerase
KEGG ortholog K26723
Symbol: pol
